Pathway figure: Organellar Ca2+ buffering and intracellular Ca2+ dynamics
Paper: Organellar Calcium Buffers. Daniel Prins, et al. Cold Spring Harb Perspect Biol. 2011 Mar;3(3):a004069. PMC3039927, F1
Possible Homo sapiens genes, matched automatically to the figure's text: HRC, CA4, ORAI1, STIM1

Caption: Organellar Ca2+ buffering and intracellular Ca2+ dynamics. Ca2+ is stored within several different organelles including the endoplasmic reticulum (ER), ERGIC, the Golgi apparatus, mitochondria, and peroxisomes. A typical Ca2+ release pathway is shown at top: an extracellular ligand binds to its receptor, leading to production of IP3, which binds to the IP3R on the ER membrane, stimulating release of Ca2+ from the ER lumen. Note that the Golgi apparatus also contains IP3R molecules and thus may contribute to Ca2+ release from stores; Golgi Ca2+ uptake occurs via SPCA pumps. As shown at left, Ca2+ released from the ER has several different fates, including regulation of gene transcription within the nucleus; uptake by mitochondria, which are typically closely apposed to the ER network and where Ca2+ can affect metabolism; or extrusion from the cell via Na+/Ca2+ exchanger plasma membrane proteins. Peroxisomes are known to maintain Ca2+ at higher levels than those of the cytoplasm, but how this gradient is developed and maintained is not yet known. Ca2+ levels are elevated in the ER, in the SR, in the ERGIC, and in the Golgi apparatus, with most Ca2+ bound to buffering proteins, as shown within these organelles. The store-operated Ca2+ entry (SOC) is also represented. In response to depleted ER Ca2+ stores, an ER luminal Ca2+ sensor, STIM1, oligomerizes and migrates to subplasmalemmal punctae where it communicates with Orai1. Orai1 functions as a plasma membrane Ca2+ channel that allows for Ca2+ entry from the extracellular milieu into the cytoplasm, where it is taken up by SERCA into the ER lumen. BiP/GRP78 binding protein/glucose-regulated protein of 78-kDa; CRT, calreticulin; ERGIC, endoplasmic reticulum/Golgi intermediate complex; GRP94, glucose-regulated protein of 94-kDa; IP3, inositol trisphosphate; IP3R, inositol trisphosphate receptor; NCX, Na+/Ca2+ exchanger; P54/NEFA, DNA binding/EF hand/acidic amino acid rich region protein; PDI, protein disulfide isomerase; SERCA, sarcoplasmic/endoplasmic reticulum Ca2+-ATPase; SPCA, secretory pathway Ca2+-transport ATPase; STIM1, stromal interacting molecule 1.
